Causal activity model. Organism: Danio rerio.

1. activity of akr7a3 [mutant phenotype: PMID 40258306]
   is causally upstream of or within arachidonate metabolic process [mutant phenotype: PMID 40258306]

2. activity of akr7a3 [mutant phenotype: PMID 40258306]
   is causally upstream of or within vasculature development [mutant phenotype: PMID 40258306]

Gene products: akr7a3

Model: Eye and glomerular vasculature function enabled by akr7a3 Drer